Reaction: flaviolin,reduced ferredoxin:oxygen oxidoreductase
KEGG reaction R08913

Equation:
2 Flaviolin + 2 Reduced ferredoxin + 2 H+ + Oxygen <=> 3,8'-Biflaviolin + 2 Oxidized ferredoxin + 2 H2O

Compounds:
H2O (C00001, H2O)
Oxygen (C00007, O2)
H+ (C00080, H)
Reduced ferredoxin (C00138)
Oxidized ferredoxin (C00139)
Flaviolin (C18012, C10H6O5)
3,8'-Biflaviolin (C18014, C20H10O10)

Substrate-product pairs:
Flaviolin / 3,8'-Biflaviolin (RC02379)

Enzymes:
1.14.21.8 Transferred to (EC 1.14.19.69)
Transferred to 1.14.19.69 (EC 1.14.21.7)

Orthologs:
biflaviolin synthase (CYP158A2, K13074)
biflaviolin synthase (CYP158A1, K19628)

Comment:
also catalysing R08912
CYP158A1 prefers R08912, while CYP158A2 prefers R08913.

Cross-references:
RHEA: 26038
